Causal activity model. Organism: Mus musculus.

1. L-tryptophan transmembrane transporter activity, enabled by Slc7a5 [PMID 25450809]
   ends in: cytosol
   occurs in: plasma membrane [PMID 25450809]
   part of: L-tryptophan transmembrane transport; L-tryptophan transmembrane transport [PMID 25450809]
   primary input: unnamed entity
   starts from: extracellular region
   is causally upstream of step 3 (Ido1 L-tryptophan 2,3-dioxygenase activity); step 2 (Tdo2 L-tryptophan 2,3-dioxygenase activity)

2. L-tryptophan 2,3-dioxygenase activity, enabled by Tdo2 [PMID 19323847]
   L-tryptophan zwitterion + dioxygen => N-formylkynurenine
   occurs in: cytosol [PMID 29959909]
   part of: L-tryptophan catabolic process [PMID 19323847, PMID 24189070, PMID 25035993]
   provides input for step 4 (Afmid arylformamidase activity)

3. L-tryptophan 2,3-dioxygenase activity, enabled by Ido1 [PMID 11751753]
   dioxygen + L-tryptophan zwitterion => N-formylkynurenine
   occurs in: cytosol [PMID 19741271]
   part of: L-tryptophan catabolic process [PMID 11751753, PMID 25035993]
   provides input for step 4 (Afmid arylformamidase activity)

4. arylformamidase activity, enabled by Afmid [PMID 15866519]
   water + N-formylkynurenine => formate + L-kynurenine
   occurs in: cytosol [PMID 15866519]
   part of: L-tryptophan catabolic process [PMID 15866519]
   provides input for step 5 (Kmo kynurenine 3-monooxygenase activity)

5. kynurenine 3-monooxygenase activity, enabled by Kmo [PMID 24189070]
   hydron + dioxygen + L-kynurenine + NADPH(4-) => water + 3-hydroxy-L-kynurenine + NADP(3-)
   part of: L-tryptophan catabolic process [PMID 24189070]
   provides input for step 6 (Kynu kynureninase activity)

6. kynureninase activity, enabled by Kynu [PMID 24189070, PMID 28792876]
   water + 3-hydroxy-L-kynurenine => 3-hydroxyanthranilic acid + L-alanine zwitterion
   occurs in: cytosol [PMID 10037484]
   part of: L-tryptophan catabolic process [PMID 28792876]
   provides input for step 7 (Haao 3-hydroxyanthranilate 3,4-dioxygenase activity)

7. 3-hydroxyanthranilate 3,4-dioxygenase activity, enabled by Haao [PMID 24189070, PMID 28792876]
   dioxygen + 3-hydroxyanthranilic acid => 2-ammonio-3-(3-oxoprop-1-enyl)but-2-enedioate(1-)
   occurs in: cytosol [PMID 1611505]
   part of: L-tryptophan catabolic process [PMID 28792876]
   provides input for step 8 (Acmsd carboxy-lyase activity)

8. carboxy-lyase activity, enabled by Acmsd [PMID 41389767]
   2-ammonio-3-(3-oxoprop-1-enyl)but-2-enedioate(1-) => carbon dioxide + 2-aminomuconic 6-semialdehyde zwitterion
   occurs in: cytosol [PMID 15522828]
   part of: L-tryptophan catabolic process [PMID 41389767]
   provides input for step 9 (aminomuconate-semialdehyde dehydrogenase (NAD+) activity)

9. aminomuconate-semialdehyde dehydrogenase (NAD+) activity
   water + NAD(1-) + 2-aminomuconic 6-semialdehyde zwitterion => hydron + NADH(2-) + (2Z,4E)-2-ammoniomuconate(1-)
   occurs in: cytosol
   part of: L-tryptophan catabolic process

Gene products: Acmsd, Afmid, Haao, Ido1, Kmo, Kynu, Slc7a5, Tdo2

Model: Tryptophan catabolic process 1 (Mouse)